Valine
KEGG compound C16436

[Properties]
- Formula: C5H11NO2
- Exact mass: 117.0790
- Mol weight: 117.15

[Cross-references]
- CAS: 516-06-3
- PubChem: 47205733
- ChEBI: 27266
- J-GLOBAL: J44.290I
